A lipid-related gene of Rattus norvegicus (LIPID MAPS Proteome Database).

EC Number: 1.3.1.3
Summary: enzyme that catalyzes the reduction of key intermediates during bile acid biosynthesis [RGD, Feb 2006]
Catalytic Activity: 17,21-dihydroxy-5-beta-pregnane-3,11,20-trione + NADP(+) = cortisone.
Catalytic Activity: 5-beta-cholestan-3-one + NADP(+) = cholest-4- en-3-one + NADPH.
Function: Efficiently catalyzes the reduction of progesterone, androstenedione, 17-alpha-hydroxyprogesterone and testosterone to 5-beta-reduced metabolites. The bile acid intermediates 7- alpha,12-alpha-dihydroxy-4-cholesten-3-one and 7-alpha-hydroxy-4- cholesten-3-one can also act as substrates.
Ptm: The N-terminus is blocked.
Similarity: Belongs to the aldo/keto reductase family
Subcellular Location: Cytoplasm.
KEGG pathways: Metabolic pathways; Primary bile acid biosynthesis; Steroid hormone biosynthesis
BioCyc pathways: bile acid biosynthesis, neutral pathway
GO function: 3-oxo-5-beta-steroid 4-dehydrogenase activity (IDA); delta4-3-oxosteroid 5beta-reductase activity (IEA)
GO process: bile acid catabolic process (IEA)
GO component: cytoplasm (IEA)
Domains: Aldo/keto reductase; Aldo/keto reductase subgroup; Aldo/keto reductase, conserved site; NADP-dependent oxidoreductase domain

Together, these records describe Akr1d1, aldo-keto reductase family 1, member D1 (Rattus norvegicus).